GTP cyclohydrolase-2 (ribA, PA4047); also called GTP cyclohydrolase II

Organism: Pseudomonas aeruginosa PAO1
Location: Cytoplasmic
General function: Involved in GTP cyclohydrolase II activity
Specific function: Catalyzes the conversion of GTP to 2,5-diamino-6- ribosylamino-4(3H)-pyrimidinone 5'-phosphate (DARP), formate and pyrophosphate

Metabolites
2,5-Diamino-6-hydroxy-4-(5-phosphoribosylamino)pyrimidine; Formic acid; Guanosine triphosphate; Hydrogen ion; Pyrophosphate; Water

Gene Ontology
Function: catalytic activity; cyclohydrolase activity; GTP cyclohydrolase activity; GTP cyclohydrolase II activity; hydrolase activity; hydrolase activity, acting on carbon-nitrogen (but not peptide) bonds; hydrolase activity, acting on carbon-nitrogen (but not peptide) bonds, in cyclic amidines
Process: metabolic process; nitrogen compound metabolic process; riboflavin biosynthetic process; riboflavin metabolic process